complexin-3/4
KEGG ortholog K15295
Symbol: CPLX3_4

Pathways
Synaptic vesicle cycle (map04721)

Functional classification
KEGG Orthology (KO) > Brite Hierarchies > Protein families: genetic information processing > Membrane trafficking
Membrane trafficking > SNARE > SNARE associated proteins > Syntaxin-binding proteins

Genes in model organisms
Homo sapiens (human): CPLX4, CPLX3
Mus musculus (house mouse): Cplx4, Cplx3
Rattus norvegicus (rat): Cplx4, Cplx3
Danio rerio (zebrafish): cplx4c, cplx3a, cplx4a, cplx3b, cplx4b

References
Stein A and Jahn R. Complexins living up to their name--new light on their role in exocytosis. Neuron 64:295-7 (2009) PMID:19914176
Maximov A et al. Complexin controls the force transfer from SNARE complexes to membranes in fusion. Science 323:516-21 (2009) PMID:19164751
Reim K et al. Structurally and functionally unique complexins at retinal ribbon synapses. J Cell Biol 169:669-80 (2005) PMID:15911881
